E3s and DUBs in TAK1, ASK1 and mTOR signaling pathway in NAFLD
The role of ubiquitination and deubiquitination in the pathogenesis of non-alcoholic fatty liver disease. Lihui Zhang, et al. Front Immunol. 2025;16(NA). PMC12021615, F1

The role of E3s and DUBs in TAK1, ASK1 and mTOR signaling pathway in NAFLD. (1) TAK1, also known as MAP3K7, MAP3K7 promotes lipid deposition, inflammation, and pro-fibrotic factors by phosphorylating its downstream JNK/p38 signaling. The E3 ubiquitin ligases TRIM8, TRAF6, and TRAF3 can ubiquitinate and phosphorylate MAP3K7, activating the downstream JNK/p38 signaling cascade and aggravating liver steatosis, inflammation, and fibrosis. However, the deubiquitinases USP4, USP18, and CYLD can stop this process. Rhbdf2 can activate the MAP3K7 signaling pathway, but TRIM31 can block it through ubiquitination function, which degrades Rhbdf2 and phosphorylates MAP3K7. TRIM16 can also enhance the ubiquitination and degradation of phosphorylated MAP3K7 while inhibiting the downstream JNK/p38 signaling cascade. (2) ASK1, also known as MAP3K5, MAP3K5 promotes lipid deposition, inflammation, and pro-fibrotic factors by phosphorylating its downstream JNK/p38 signaling. The E3 ubiquitin ligases FBXW5 and TRAF6 can ubiquitinate and phosphorylate MAP3K5, activating the downstream JNK/p38 signaling cascade and aggravating liver steatosis, inflammation, and fibrosis. The deubiquitinase OTUB1 directly binds to TRAF6, boosting its deubiquitination, therefore decreasing TRAF6-mediated MAP3K5 ubiquitination and activation, and alleviating NASH. (3) The mTOR signaling pathway can modulate SREBP-1c transcription, inhibit autophagy, promote lipid accumulation, and activate NLRP3. E3 ubiquitin ligase FBW7 can enhance proteasome-mediated degradation of mTOR via ubiquitination, block downstream signal activation, and help avoid NAFLD. CUL4A, an E3 ubiquitin ligase, causes SHIP2 degradation through ubiquitination. The reduction of SHIP2 protein leads to the accumulation of PI3K, which then activates the downstream AKT signaling pathway, promoting adipogenesis, inflammation, and HCC progression. DDX5 may recruit the TSC1/2 complex to mTORC1, preventing downstream signal transduction, whereas the E3 ubiquitin ligase TRIM5 can enhance proteasome-mediated degradation of DDX5 via ubiquitination, reducing its inhibitory effect on mTORC1 signal transduction. MUL1, an E3 ubiquitin ligase, can promote AKT ubiquitination and degradation via BCAAs/BCKAs, inhibiting adipogenesis. CUL4B-DDB1, an E3 ubiquitin ligase, can enhance proteasome-mediated degradation of Raptor via ubiquitination, while inhibiting mTORC1 signaling transduction. USP7 deubiquitinates CREB and ZNF638, triggering the AKT signaling pathway. USP7 can also deubiquitinate Cleaved SREBP-1c, which exacerbates NAFLD

Text mining of the figure suggests these Homo sapiens genes: MAP3K7, TRAF3, RHBDF2, USP4, CYLD, USP18, OTUB1, TRAF6, MAP3K5, TRIM31, ZNF638, MTOR, DDX5, DEPTOR, RICTOR, MUL1, TSC1, TSC2, NLRP3
